Organism: Homo sapiens
Source: UniProt keyword, keyword

Members (534):
1. 113, ACE, ACE2, ACR, ACTMAP, ADAM10, ADAM12, ADAM15, ADAM17, ADAM19, ADAM20, ADAM21, ADAM28, ADAM30, ADAM33, ADAM8, ADAM9, ADAMDEC1, ADAMTS1, ADAMTS10, ADAMTS12, ADAMTS13, ADAMTS14, ADAMTS15, ADAMTS16, ADAMTS17, ADAMTS18, ADAMTS19, ADAMTS2, ADAMTS20, ADAMTS3, ADAMTS4, ADAMTS5, ADAMTS6, ADAMTS7, ADAMTS8, ADAMTS9, AFG3L2, AGA, AGBL1, AGBL2, AGBL3, AGBL4, AGBL5, AGTPBP1, ALG13, AMZ1, AMZ2, ANPEP, AOPEP
2. ASPRV1, ASRGL1, ASTL, ATG4A, ATG4B, ATG4C, ATG4D, ATP23, ATXN3, ATXN3L, BACE1, BACE2, BAP1, BLMH, BMP1, BRCC3, C1R, C1RL, C1S, C2, CAPN1, CAPN10, CAPN11, CAPN12, CAPN13, CAPN14, CAPN15, CAPN2, CAPN3, CAPN5, CAPN7, CAPN8, CAPN9, CARD8, CASP1, CASP10, CASP14, CASP2, CASP3, CASP4, CASP5, CASP6, CASP7, CASP8, CASP9, CELA1, CELA2A, CELA2B, CELA3A, CELA3B
3. CFB, CFD, CFI, CIROP, CLCA1, CLCA2, CLCA4, CLPP, CMA1, CNDP1, CNDP2, COPS5, CORIN, CPA1, CPA2, CPA3, CPA4, CPA5, CPA6, CPB1, CPB2, CPD, CPE, CPM, CPN1, CPO, CPQ, CPVL, CPXM1, CPZ, CTRB1, CTRB2, CTRC, CTRL, CTSA, CTSB, CTSC, CTSD, CTSE, CTSF, CTSG, CTSH, CTSK, CTSL, CTSO, CTSS, CTSV, CTSW, CTSZ, CYLD
4. DCD, DDI1, DDI2, DESI1, DESI2, DHH, DNPEP, DPEP1, DPEP2, DPP3, DPP4, DPP7, DPP8, DPP9, ECE1, ECE2, ECEL1, EEF1AKMT4-ECE2, EIF3F, ELANE, ENPEP, ERAP1, ERAP2, ERMP1, ERVK-10, ERVK-18, ERVK-19, ERVK-21, ERVK-24, ERVK-25, ERVK-6, ERVK-7, ERVK-8, ERVK-9, ESPL1, F10, F11, F12, F2, F7, F9, FAM111A, FAM111B, FAP, FOLH1, FOLH1B, FURIN, GGT1, GGT3P, GGT5
5. GZMA, GZMB, GZMH, GZMK, GZMM, HABP2, HERV-K104, HERVK, HGFAC, HINT1, HM13, HMCES, HPN, HTRA1, HTRA2, HTRA3, HTRA4, IDE, IHH, IMMP1L, IMMP2L, JMJD7, JOSD1, JOSD2, KDM8, KEL, KLK1, KLK10, KLK11, KLK12, KLK13, KLK14, KLK15, KLK2, KLK3, KLK4, KLK5, KLK6, KLK7, KLK8, KLK9, KLKB1, KY, LACTB, LAP3, LGMN, LMLN, LNPEP, LONP1, LONP2
6. LPA, LTA4H, LTF, LVRN, MALT1, MASP1, MASP2, MATCAP1, MATCAP2, MBTPS1, MBTPS2, MEP1A, MEP1B, METAP1, METAP1D, METAP2, MINDY1, MINDY2, MINDY3, MINDY4, MIPEP, MME, MMEL1, MMP1, MMP10, MMP11, MMP12, MMP13, MMP14, MMP15, MMP16, MMP17, MMP19, MMP2, MMP20, MMP21, MMP23B, MMP24, MMP25, MMP26, MMP27, MMP28, MMP3, MMP7, MMP8, MMP9, MPND, MST1L, MYRF, MYSM1
7. NAALAD2, NAALADL1, NAPSA, NLN, NLRP1, NPEPL1, NPEPPS, NPEPPSL1, NRDC, NUP98, OMA1, OTUB1, OTUB2, OTUD1, OTUD3, OTUD4, OTUD5, OTUD6A, OTUD6B, OTUD7A, OTUD7B, OTULIN, OVCH1, OVCH2, PAPPA, PAPPA2, PARK7, PARL, PCSK1, PCSK2, PCSK4, PCSK5, PCSK6, PCSK7, PCSK9, PEPD, PGA3, PGA4, PGA5, PGC, PGPEP1, PGPEP1L, PHEX, PITRM1, PLAT, PLAU, PLG, PM20D1, PM20D2, PMPCB
8. PRCP, PREP, PREPL, PROC, PRSS1, PRSS12, PRSS16, PRSS2, PRSS21, PRSS22, PRSS23, PRSS27, PRSS29P, PRSS3, PRSS33, PRSS36, PRSS38, PRSS3P2, PRSS41, PRSS42P, PRSS45P, PRSS46P, PRSS47P, PRSS48, PRSS50, PRSS53, PRSS55, PRSS56, PRSS57, PRSS58, PRSS8, PRTN3, PSEN1, PSEN2, PSMB10, PSMB11, PSMB5, PSMB6, PSMB7, PSMB8, PSMB9, PSMD14, RCE1, RELN, REN, RHBDD1, RHBDL1, RHBDL2, RHBDL3, RNPEP
9. RNPEPL1, SCPEP1, SEC11A, SEC11B, SEC11C, SENP1, SENP2, SENP3, SENP5, SENP6, SENP7, SENP8, SHH, SPG7, SPPL2A, SPPL2B, SPPL2C, SPPL3, SPRTN, ST14, STAMBP, STAMBPL1, TASP1, TGM2, THOP1, TLL1, TLL2, TMPRSS11A, TMPRSS11B, TMPRSS11D, TMPRSS11E, TMPRSS11F, TMPRSS12, TMPRSS13, TMPRSS15, TMPRSS2, TMPRSS3, TMPRSS4, TMPRSS5, TMPRSS6, TMPRSS7, TMPRSS9, TNFAIP3, TPP1, TPP2, TPSAB1, TPSB2, TPSD1, TPSG1, TRABD2A
10. TRABD2B, TRHDE, TYSND1, UCHL1, UCHL3, UCHL5, UFSP1, UFSP2, USP1, USP10, USP11, USP12, USP13, USP14, USP15, USP16, USP17L1, USP17L10, USP17L11, USP17L12, USP17L13, USP17L15, USP17L17, USP17L18, USP17L19, USP17L2, USP17L20, USP17L21, USP17L22, USP17L24, USP17L3, USP17L5, USP17L6P, USP18, USP19, USP2, USP20, USP21, USP22, USP24, USP25, USP26, USP27X, USP28, USP29, USP3, USP30, USP31, USP32, USP33
11. USP34, USP35, USP36, USP37, USP38, USP4, USP40, USP42, USP43, USP44, USP45, USP46, USP47, USP48, USP49, USP5, USP51, USP54, USP6, USP7, USP8, USP9X, USP9Y, USPL1, VASH1, VASH2, VCPIP1, XPNPEP1, XPNPEP2, XPNPEP3, YME1L1, YOD1, ZMPSTE24, ZRANB1

Category: Protease